# AURKB+BIRC5+CDCA8+CENPC+DSN1+INCENP+KNL1+MIS12+NSL1+PMF1+ZWINT
Organism: Homo sapiens
Identifier: complex of O15392_O95229_Q03188_Q53HL2_Q6P1K2_Q8NG31_Q96GD4_Q96IY1_Q9H081_Q9H410_Q9NQS7

Regulation collected from pathway and interaction resources:
Signalling regulators without a cited paper, each activates AURKB+BIRC5+CDCA8+CENPC+DSN1+INCENP+KNL1+MIS12+NSL1+PMF1+ZWINT: CENPS+CENPT+CENPW+CENPX+DSN1+KNL1+MIS12+NSL1+PMF1+ZWINT [KEGG-MEDICUS]

Intercellular roles and location: intracellular